Regulon: ZIM regulon
Species: Arabidopsis thaliana
Database: AGRIS AtRegNet
Regulator gene: AT4G24470, GATA-type zinc finger protein with TIFY domain-containing protein

Targets (1):
- PHB (AT2G34710), Homeobox-leucine zipper family protein / lipid-binding START domain-containing protein: direct, Taylor-Teeples et al. 2014, PMID 25533953
